Left side:
- D-galactosamine 6-phosphate [D-galactosamine 6-phosphate(1−)]: CHEBI:71674; formula C6H13NO8P, charge -1; SMILES [NH3+][C@H]1C(O)O[C@H](COP(=O)([O-])[O-])[C@H](O)[C@@H]1O
- H2O [water]: CHEBI:15377; formula H2O, charge 0; SMILES O
Right side:
- D-tagatopyranose 1-phosphate [D-tagatopyranose 1-phosphate(2−)]: CHEBI:138150; formula C6H11O9P, charge -2; SMILES O=P([O-])([O-])OCC1(O)OC[C@@H](O)[C@H](O)[C@@H]1O
- NH4(+) [ammonium]: CHEBI:28938; formula H4N, charge 1; SMILES [NH4+]
Reaction SMILES (left to right): [NH3+][C@H]1C(O)O[C@H](COP(=O)([O-])[O-])[C@H](O)[C@@H]1O.[H]O[H]>>O=P([O-])([O-])OCC1(O)OC[C@@H](O)[C@H](O)[C@@H]1O.[H][N+]([H])([H])[H]
Status: approved, chemically balanced.

Enzymes curated in Swiss-Prot (5 proteins, 5 organisms):
- Shewanella sp. (strain ANA-3): agaS, D-galactosamine-6-phosphate deaminase AgaS (A0KYQ7; experimental; PMID:22711537)
- Escherichia coli: agaS, D-galactosamine-6-phosphate deaminase AgaS (Q9KIP9; curator inference; PMID:23634833)
- Escherichia coli (strain K12): agaS, Putative D-galactosamine-6-phosphate deaminase AgaS (P42907; by similarity)
- Escherichia coli O157:H7: agaS, D-galactosamine-6-phosphate deaminase AgaS (Q8XAC2; curator inference; PMID:23634833)
- Streptomyces coelicolor (strain ATCC BAA-471 / A3(2) / M145): agaS, Putative D-galactosamine-6-phosphate deaminase AgaS (O50523; by similarity)

Literature: PMID:22711537, PMID:23634833

These participants make up RHEA:47680: D-galactosamine 6-phosphate + H2O = D-tagatopyranose 1-phosphate + NH4(+)
Cross-references: MetaCyc RXN-13548; KEGG R08365
